T Cell Receptor Signaling (SBML model, repository sybila/biodivine-boolean-models) (part 2 of 3)

Publication: PMID 17722974

Cellular decisions are determined by complex molecular interaction networks. Large-scale signaling networks are currently being reconstructed, but the kinetic parameters and quantitative data that would allow for dynamic modeling are still scarce. Therefore, computational studies based upon the structure of these networks are of great interest. Here, a methodology relying on a logical formalism is applied to the functional analysis of the complex signaling network governing the activation of T cells via the T cell receptor, the CD4/CD8 co-receptors, and the accessory signaling receptor CD28. Our large-scale Boolean model, which comprises 94 nodes and 123 interactions and is based upon well-established qualitative knowledge from primary T cells, reveals important structural features (e.g., feedback loops and network-wide dependencies) and recapitulates the global behavior of this network for an array of published data on T cell activation in wild-type and knock-out conditions. More importantly, the model predicted unexpected signaling events after antibody-mediated perturbation of CD28 and after genetic knockout of the kinase Fyn that were subsequently experimentally validated. Finally, we show that the logical model reveals key elements and potential failure modes in network functioning and provides candidates for missing links. In summary, our large-scale logical model for T cell activation proved to be a promising in silico tool, and it inspires immunologists to ask new questions. We think that it holds valuable potential in foreseeing the effects of drugs and network modifications.

- mekk1: symbol S_53; in cytosol; initial 0; levels 0-1. Mitogen-activated protein kinase kinase kinase 1 UniProt ID: Q13233
- rac1r: symbol S_54; in cytosol; initial 0; levels 0-1. Ras-related C3 botulinum toxin substrate 1 UniProt ID: P63000 In this model, rac1pr represents a
- mlk3: symbol S_55; in cytosol; initial 0; levels 0-1. Mitogen-activated protein kinase kinase kinase 11 UniProt ID: Q16584
- cd28: symbol S_56; in cytosol; initial 0; levels 0-1. T-cell-specific surface glycoprotein CD28
- camk2: symbol S_57; in cytosol; initial 0; levels 0-1. Calcium/calmodulin-dependent protein kinase type II subunit beta UniProt ID: Q13554
- erk: symbol S_58; in cytosol; initial 0; levels 0-1. From the paper [1]: MAPK1 = mitogen-activated protein kinase 1 UniProt ID: P28482 Gene Name: MAPK1 Gene ID: 5594 MAPK3 = mitogen-activated protein kinase 3
- gads: symbol S_59; in cytosol; initial 0; levels 0-1. Scaffolding protein GRB2-related adapter protein 2 (GADS)
- ras: symbol S_60; in cytosol; initial 0; levels 0-1. Raspberry Ras-like protein 2 (RAS) UniProt ID: P04388 Gene Name: ras
- itk: symbol S_61; in cytosol; initial 0; levels 0-1. IL2-inducible T-cell kinase Tyrosine-protein kinase ITK/TSK UniProt ID: Q08881 Gene Name: ITK
- pkcth: symbol S_62; in cytosol; initial 0; levels 0-1. Protein kinase C theta type UniProt ID: Q04759 Gene Name: PKC
- abl: symbol S_63; in cytosol; initial 0; levels 0-1. c-abl oncogene 1, non-receptor tyrosine kinase UniProt ID: P
- tcrlig: symbol S_64; in cytosol; initial 0; levels 0-1. Ligand of T cell receptor (peptide-MHC complex or antibody) There are multiple ligands that bind to the various T cells. Class I peptide-MHC complexes display to and are recognized by CD8+ T cells. Class II peptide MHC co
- nfkb: symbol S_65; in cytosol; initial 0; levels 0-1. nuclear factor of kappa light polypeptide gene enhancer in B-cells 1 & RELA
- malt1: symbol S_67; in cytosol; initial 0; levels 0-1. Mucosa-associated lymphoid tissue lymphoma translocation protein 1 UniProt ID: Q9UDY8
- bclxl: symbol S_68; in cytosol; initial 0; levels 0-1. Bcl-2-like protein 1 (BCL2L1) UniProt Accession ID: Q07817 B-cell CLL/lymphoma2 (BCL2) UniProt Accession ID: P10415
- tcrb: symbol S_69; in cytosol; initial 0; levels 0-1. This is an ambiguous node representing a T cell receptor bound to its ligand [1].
- card11a: symbol S_70; in cytosol; initial 0; levels 0-1. Complex of CARD11, CARMA1, and BCL10, which is their fully active form Caspase recruitment domain-containing protein 11, UniProt ID: Q9BXL7
- ship1: symbol S_71; in cytosol; initial 0; levels 0-1
- grb2: symbol S_72; in cytosol; initial 0; levels 0-1. Growth factor receptor-bound protein 2 UniProt ID: P62993 Gene Name: GRB2 Gene ID: 2885
- fyn: symbol S_73; in cytosol; initial 0; levels 0-1. FYN oncogene related to SRC, FGR, YES
- hpk1: symbol S_74; in cytosol; initial 0; levels 0-1. Mitogen-activated protein kinase kinase kinase kinase 1 UniProt ID: Q92918
- tcrp: symbol S_75; in cytosol; initial 0; levels 0-1. Represents a T-cell Receptor phosphorylated [1].
- ccblr: symbol S_76; in cytosol; initial 0; levels 0-1. Recommended name: E3 ubiquitin-protein ligase CBL
- slp76: symbol S_77; in cytosol; initial 0; levels 0-1. Recommended name: Lymphocyte cytosolic protein 2
- vav1: symbol S_78; in cytosol; initial 0; levels 0-1. Proto-oncogene vav UniProt ID: P15498
- sh3bp2: symbol S_79; in cytosol; initial 0; levels 0-1. SH3-domain binding protein 2 UniProt ID: P78314
- bcl10: symbol S_80; in cytosol; initial 0; levels 0-1
- dag: symbol S_81; in cytosol; initial 0; levels 0-1. Diacylglycerol PubChem ID: 6026790
- sre: symbol S_82; in cytosol; initial 0; levels 0-1. Serum response factor UniProt ID: P1183
- fos: symbol S_83; in cytosol; initial 0; levels 0-1. FBJ murine osteosarcoma viral oncogene homolog UniProt ID: P01100 Gene Name: FOS Gene ID: 2353
- rlk: symbol S_84; in cytosol; initial 0; levels 0-1. Tyrosine-protein kinase TXK Alternative name(s):
- cd45: symbol S_85; in cytosol; initial 0; levels 0-1. Protein Tyrosine Phosphatase, receptor type, C UniProt ID: P08575
- cam: symbol S_86; in cytosol; initial 0; levels 0-1. Calmodulin calcium-binding messenger protein Uniprot ID: P62158
- pip3: symbol S_87; in cytosol; initial 0; levels 0-1. Phosphatidylinositol (3,4,5)-trisphosphate Molecular Formula: C
- bcat: symbol S_88; in cytosol; initial 0; levels 0-1. Can occur in the cytosol or the mitochondria. Branched-chain-amino-acid aminotransferase, cytosolic, UniProt ID: P54687 Branched-chain-amino-acid aminotransferase, mitochondrial.
- pi3k: symbol S_89; in cytosol; initial 0; levels 0-1. PIK3CA = phosphoinositide-3-kinase, catalytic, alpha polypeptide UniProt ID: P42336
- plcgb: symbol S_90; in cytosol; initial 0; levels 0-1. 1-phosphatidylinositol 4,5-bisphosphate phosphodiesterase gamma-1 UniProt ID: P19174 In this model, represents
- sos: symbol S_91; in cytosol; initial 0; levels 0-1. SOS1 = son of sevenless homolog 1 (Drosophila) UniProt ID: Q07889 Gene Name: SOS1
- fkhr: symbol S_92; in cytosol; initial 0; levels 0-1. Forkhead box protein O1 UniProt ID: Q12778
- vav3: symbol S_93; in cytosol; initial 0; levels 0-1. Guanine nucleotide exchange factor VAV3 UniProt ID: Q9UKW4 Gene Name: VAV3
- ikb: symbol S_94; in cytosol; initial 0; levels 0-1. Represents the inhibitor of nuclear factor kappa-B. Inhibitor of nuclear factor kappa-B kinase subunit beta UniProt ID: O14920 Gene Name:&nb
- cre: symbol S_95; in cytosol; initial 0; levels 0-1. Transcription factor cAMP response elements (CRE)
- dgk: symbol S_96; in cytosol; initial 0; levels 0-1. There are several different individual diacylglycerol kinases. Diacylglycerol kinase alpha, UniProt ID: P23743 Diacylglycero
- pten: symbol S_97; in cytosol; initial 0; levels 0-1. PTEN = phosphatase and tensin homolog UniProt ID: P60484 Gene Name: PTEN Gene ID: 5
- pdk1: symbol S_98; in cytosol; initial 0; levels 0-1. PDK1 = pyruvate dehydrogenase kinase, isozyme 1 UniProt ID: O15530 Gene Name: PDK1
- raf: symbol S_99; in cytosol; initial 0; levels 0-1
- rac1p2: symbol S_100; in cytosol; initial 0; levels 0-1. Ras-related C3 botulinum toxin substrate 1 UniProt ID: P63000 In this model, rac1p2 represents a
- shp2: symbol S_101; in cytosol; initial 0; levels 0-1. Tyrosine-protein phosphatase non-receptor type 11 UniProt ID: Q06124 Gene Name: PTPN11